Regulon: RbsR regulon
Organism: Erwinia carotovora subsp. atroseptica SCRI1043
Source: RegPrecise 3
Regulator type: Transcription factor
Regulation mode: repressor
Size: 6 genes in 1 operons
Method: comparative genomics reconstruction; positions are relative to the first gene's start codon
Biological process: Ribose utilization
Effector: Ribose
Regulator family: LacI
Regulator locus tag: ECA0015
Regulog: RbsR - Enterobacteriales

Regulated operons:
Operon rbsD-rbsA-rbsC-rbsB-rbsK-rbsR
  Sites: TTAGCGAAACGTTTCGATGG at -109 (score 6.8); TTAGCGAAACGTTTCGCTGG at -32 (score 7.1)
  rbsD (ECA0010): D-ribose pyranase (D-ribose mutarotase) (EC 5.5.1.n1)
  rbsA (ECA0011): Ribose ABC transport system, ATP-binding protein RbsA (TC 3.A.1.2.1)
  rbsC (ECA0012): Ribose ABC transport system, permease protein RbsC (TC 3.A.1.2.1)
  rbsB (ECA0013): Ribose ABC transport system, periplasmic ribose-binding protein RbsB (TC 3.A.1.2.1)
  rbsK (ECA0014): Ribokinase (EC 2.7.1.15)
  rbsR (ECA0015): Transcriptional repressor of ribose utilization, LacI family
